Pathway: S-adenosyl-L-methionine biosynthesis
Organism: Bdellovibrio bacteriovorus (strain ATCC 15356 / DSM 50701 / NCIMB 9529 / HD100)

Class: Amino-acid biosynthesis

Sub-pathway: S-adenosyl-L-methionine from L-methionine
Step 1 of 1: S-adenosylmethionine synthase, gene metK (Bd0850), UniProt Q6MPK2, EC 2.5.1.6
  L-methionine + ATP + H2O = S-adenosyl-L-methionine + phosphate + diphosphate [RHEA:21080]
  Cofactors: Mg(2+), K(+)
  Location: Cytoplasm
  Function: Catalyzes the formation of S-adenosylmethionine (AdoMet) from methionine and ATP. The overall synthetic reaction is composed of two sequential steps, AdoMet formation and the subsequent tripolyphosphate hydrolysis which occurs prior to release of AdoMet from the enzyme.
  Evidence for the pathway: by sequence model
